Mar2023 (GINsim logical model, repository ozlembahar/devo-grn)


Species
- Epidermal growth factor receptor: symbol Egfr; levels 0-1; fixed. DER (Drosophila Epidermal growth factor Receptor homolog), has been shown to fulfill multiple roles during  development. In the embryo, it plays a role in the establishment of ventral ectodermal fates and differentiation of the midline glial cells (Raz and Shilo, 1991, 1992), Malpighian tubule development (Baumann and Skaer, 1993), germ-band retraction, and head development (Schejter and Shilo, 1989; Clifford and Schiipbach 1990).  During imaginal disc development, DER was shown to be essential for the proliferation of disc cells (Clifford and  Schfpbach, 1990), vein and bristle formation in t
- pGro: levels 0-1
- Wg: levels 0-1; fixed
- Hh: levels 0-1; fixed
- Dr: levels 0-1. ﻿where the msh domain is patterned due to repression of dpp  Transient: The initial msh expression in the dorsal neuroectoderm was transient and largely disappeared by late stage 9  ﻿Strong repression of ind in dorsal neuro- ectodermal cells near the epidermal source of Dpp relieves Ind-dependent repression ofmsh in adorsal-most stripe ofneuroectodermal cells. Con- sistent with these genetic findings, biochemical studies have identified SEs mediating BMP re- pression in cis-regulatory modules (CRMs) of the msh versus ind genes. Mad/Med/Shn complexes bind with higher affinity to an SE site in t
- ind: levels 0-1
- vnd: levels 0-1. ﻿﻿vnd begins to exert its influence on Nb specification as early as the proneural cluster ﻿stage as, in addition to activation of AS-C (Skeath et al. 1994), it also controls activation of two other genes, hkb and svp, in the proneural clusters.   We find that in vnd embryos, intermediate column markers are ectopically expressed in the ventral column. Ind is detected in both ventral and intermediate column neuroectoderm (Fig. 3B; Table 1) and neuroblasts (Fig. 3E; Table 1), although because some ventral neuroblasts do not form in vnd embryos, the intermediate column neu- roblasts often shift to
- en: levels 0-1
- wg: levels 0-1. ﻿Li, X,, and Nol], M. (2993). Role of the goosebezry gene in Drosw~hila ernbryos: Maintenance of wiug/es's expression by a wingles.~-gooseb¢r±y autoregulatory loop. EMBO [ 12, 4499-- 4509.
- gsb: levels 0-1. ﻿Li, X,, and Nol], M. (2993). Role of the goosebezry gene in Drosw~hila ernbryos: Maintenance of wiug/es's expression by a wingles.~-gooseb¢r±y autoregulatory loop. EMBO [ 12, 4499-- 4509.  ﻿The gsb locus contains two genes, gsb-distal (gsb-d) and gsb-proximal (gsb-p), that encode nuclear homeodomain/paired box transcription factors (Bopp et al., 1986). Both gsb genes are expressed in neuroectoderm and neuroblasts of row 5 and row 6, as well as in NB 7-1 (Gutjahr et al., 1993; Zhang et al., 1994; Broadus et al., 1995). gsb is required to maintain wg expression in row 5 (Li and Noll, 1993), and
- svp: levels 0-1. ﻿vnd controls activation of two other genes, hkb and svp, in the proneural clusters doi:10.1101/gad.12.22.3613Genes & Dev. 1998. 12: 3613-3624Cold Spring Harbor Laboratory Press ﻿normal svp expression is lack- ing in the mutant in the ventral proneural cluster c5-2 (A,B), also lacking is a svp- expressing Nb 5-2 (C,D); at stage 10, all the svp-expressing ventral Nbs 4-1, 5-2, and 7-1 are missing (E,F).  ﻿Gsb: the row 5 neuroblast 5-2 (arrowhead) expresses svp-lacZ (c) and divides asymmetrically (inset, c) multiple times. In gsb- embryos, both row 3 (arrow) and row 5 (arrowhead) medial neurobla
- ac: levels 0-1. ﻿﻿﻿﻿Arm and dTcf regulate the transcriptional activation of numerous target genes such as ﻿achaete (ac) (https://doi.org/10.1371/journal.pone.0003893)  Achaete (Ac) is repressed in the neurecto- derm and neuroblasts by Ind. We find that the ac protein is first expressed in a segmentally repeating pattern of clusters of 5-7 ectodermal cells arranged in columns along the ventral neuroectoderm. Even though 5-7 cells initially express ac protein only one, the NB, retains ac protein expression, while the other cells rapidly lose ac protein expression.    Genetic interaction and molecular experiment
- NB7_4: levels 0-1. Beginning at stage 10, msh expression was re-initiated in many dorsal S3-S5 NBs and their putative neuroectodermal proneural clusters
- NB7_1: levels 0-1. ﻿Targeted ectopic expression of Vnd promotes ventral-like fates in intermediate and dorsal Nbs and in their progeny
- NB5_6: levels 0-1
- NB5_3: levels 0-1. ﻿Loss of ind function results in loss of intermediate-column neuroblasts and intermediate-column-derived neurons
- NB5_2: levels 0-1
- NB6_2: levels 0-1
- Patched: symbol Ptc; levels 0-1. ﻿Hidalgo, A. and Ingham, P. (1990). Cell patterning in the Drosophila segment: spatial regulation of the segment polarity gene patched. Development 110, 291-301   In the embryo, the distribution of Hh is regulated by the receptor Patched (Ptc).  In the absence of Hh binding, Ptc suppresses the function of Smoothened (Smo) (Taipale et al., 2002).  ﻿Although Ptc represses gsb expression in row 4 cells, this regulatory interaction is absent in row 5 cells and both genes are expressed.  ﻿Although Ptc represses gsbexpression in row 4 cells, this regulatory interaction is absent in row 5 cells and b
- Ci: symbol Ci_act; levels 0-1. Cubitus interruptus (Ci) is the downstream transcription factor of Hh signalling (Hosono et al., 2003).  Ci exists in an activatory and an inhbitory forms.  Th node Ci here represents the activatory form. Hh signalling prmotes promotes the development of VM and FB via Ci (Azpiazu et al., 1996 ; Reichmann et al.,1998).
- Ci: symbol Ci_rep; levels 0-1. Cubitus interruptus (Ci) is the downstream transcription factor of Hh signalling (Hosono et al., 2003).  Ci exists in an activatory and an inhbitory forms.  Th node Ci here represents the activatory form. Hh signalling prmotes promotes the development of VM and FB via Ci (Azpiazu et al., 1996 ; Reichmann et al.,1998).
- Fz: levels 0-1
- Smo: levels 0-1
- Arm: levels 0-1
- Pan: levels 0-1
- Rolled or MAPK, dpERK: symbol Rl; levels 0-1. Rolled (RL) is essential to the proper functioning of the RAS signalling pathway. After phosphorylation by  DSOR1 and translocation in the nucleus, RL phosphorylates PNT, enabling it to activate pathway target genes.   Cells with a loss of function in rolled, as expected, produce the same cell-death phenotype as seen in an EGF loss of function [43]
- Pointed: symbol Pnt; levels 0-1
- Gro: levels 0-1
- hh: levels 0-1. ﻿Li, X,, and Nol], M. (2993). Role of the goosebezry gene in Drosw~hila ernbryos: Maintenance of wiug/es's expression by a wingles.~-gooseb¢r±y autoregulatory loop. EMBO [ 12, 4499-- 4509.
- hkb: levels 0-1. ﻿Li, X,, and Nol], M. (2993). Role of the goosebezry gene in Drosw~hila ernbryos: Maintenance of wiug/es's expression by a wingles.~-gooseb¢r±y autoregulatory loop. EMBO [ 12, 4499-- 4509.
- NB4_2: levels 0-1
- slp: levels 0-1

Logical rules
- pGro: level 1 if Rl or pGro; otherwise 0
   inputs: pGro (activates), Rolled or MAPK, dpERK (activates)
- Dr: level 1 if not vnd and not ind; otherwise 0
   inputs: vnd (inhibits), ind (inhibits)
- ind: level 1 if not vnd and not Gro; otherwise 0
   inputs: Gro (inhibits), vnd (inhibits)
- vnd: level 1 if Pnt and not ind; otherwise 0
   inputs: Pointed (activates), ind (inhibits)
- en: level 1 if Pan; otherwise 0
   inputs: Pan (activates)
- wg: level 1 if Ci_act and not Ci_rep; otherwise 0
   inputs: Ci (Ci_rep) (inhibits), Ci (Ci_act) (activates)
- gsb: level 1 if not Ptc; otherwise 0
   inputs: Patched (inhibits)
- svp: level 1 if ac or ind or vnd; otherwise 0
   inputs: ac (activates), vnd (activates), ind (activates)
- ac: level 1 if Pan and not ind; otherwise 0
   inputs: Pan (activates), ind (inhibits)
- NB7_4: level 1 if en and ac and Dr and svp; otherwise 0
   inputs: ac (activates), en (activates), Dr (activates), svp (activates)
- NB7_1: level 1 if en and vnd and ac and gsb and svp; otherwise 0
   inputs: ac (activates), vnd (activates), en (activates), svp (activates), gsb (activates)
- NB5_6: level 1 if wg and Dr and gsb; otherwise 0
   inputs: Dr (activates), gsb (activates), wg (activates)
- NB5_3: level 1 if wg and ind and svp and gsb; otherwise 0
   inputs: svp (activates), gsb (activates), wg (activates), ind (activates)
- NB5_2: level 1 if wg and vnd and gsb and svp; otherwise 0
   inputs: vnd (activates), svp (activates), gsb (activates), wg (activates)
- NB6_2: level 1 if ind and en and gsb and svp; otherwise 0
   inputs: en (activates), svp (activates), gsb (activates), ind (activates)
- Patched: level 1 if not Hh; otherwise 0
   inputs: Hh (inhibits)
   PMID 12192414
- Ci (Ci_act): level 1 if Smo and not en; otherwise 0
   inputs: en (inhibits), Smo (activates)
   PMID 8985186, PMID 9435291
- Ci (Ci_rep): level 1 if not Smo and not en; otherwise 0
   inputs: en (inhibits), Smo (inhibits)
   PMID 8985186, PMID 9435291
- Fz: level 1 if Wg; otherwise 0
   inputs: Wg (activates)
- Smo: level 1 if not Ptc; otherwise 0
   inputs: Patched (inhibits)
- Arm: level 1 if Fz; otherwise 0
   inputs: Fz (activates)
- Pan: level 1 if Arm; otherwise 0
   inputs: Arm (activates)
- Rolled or MAPK, dpERK: level 1 if Egfr; otherwise 0
   inputs: Epidermal growth factor receptor (activates)
   PMID 16600911
- Pointed: level 1 if Rl; otherwise 0
   inputs: Rolled or MAPK, dpERK (activates)
- Gro: level 1 if not pGro; otherwise 0
   inputs: pGro (inhibits)
- hh: level 1 if not Ci_rep and en; otherwise 0
   inputs: Ci (Ci_rep) (inhibits), en (activates)
- hkb: level 1 if not Gro and not gsb; otherwise 0
   inputs: Gro (inhibits), gsb (inhibits)
- NB4_2: level 1 if slp:1 and hkb:1 and ind:1; otherwise 0
   inputs: hkb (activates), slp (activates), ind (activates)
- slp: level 1 if not gsb and Pan:1; level 0 if active inputs are exactly {gsb}; otherwise 0
   inputs: gsb (inhibits), Pan (activates)